Curated chemical-gene interactions, Comparative Toxicogenomics Database
Organism: Mus musculus

The compound results in increased expression of mRNA:
- Gabra5 (PMID 27920723)

Effects on cell and tissue processes:
- [the compound results in decreased response to psychosocial stress] which results in increased exploration behavior (PMID 27920723)
- the compound results in decreased response to psychosocial stress (PMID 27920723)

Compound: SH-053-2'F-R-CH3 (MeSH C571869)
